# LRP6+FZD7
Organism: Homo sapiens

Ligands in cell-cell communication lists:
WNT1 (Proto-oncogene Wnt-1): listed by CellPhoneDB v5; Signaling by WNT; ligand-receptor; PMID 24532711
WNT10A (Protein Wnt-10a): listed by CellPhoneDB v5; Signaling by WNT; ligand-receptor; PMID 28733458
WNT11 (Protein Wnt-11): listed by CellPhoneDB v5; Signaling by WNT; ligand-receptor; PMID 24532711
WNT16 (Protein Wnt-16): listed by CellPhoneDB v5; Signaling by WNT; ligand-receptor; PMID 24532711
WNT2 (Protein Wnt-2): listed by CellPhoneDB v5; Signaling by WNT; ligand-receptor; PMID 24532711
WNT2B (Protein Wnt-2b): listed by CellPhoneDB v5; Signaling by WNT; ligand-receptor; PMID 24532711
WNT3 (Proto-oncogene Wnt-3): listed by CellPhoneDB v5; Signaling by WNT; ligand-receptor; PMID 24532711
WNT3A (Protein Wnt-3a): listed by CellPhoneDB v5; Signaling by WNT; ligand-receptor; PMID 24532711
WNT4 (Protein Wnt-4): listed by CellPhoneDB v5; Signaling by WNT; ligand-receptor; PMID 24532711
WNT5A (Protein Wnt-5a): listed by CellPhoneDB v5; Signaling by WNT; ligand-receptor; PMID 24532711
WNT5B (Protein Wnt-5b): listed by CellPhoneDB v5; Signaling by WNT; ligand-receptor; PMID 24532711
WNT6 (Protein Wnt-6): listed by CellPhoneDB v5; Signaling by WNT; ligand-receptor; PMID 24532711
WNT7A (Protein Wnt-7a): listed by CellPhoneDB v5; Signaling by WNT; ligand-receptor; PMID 24532711
WNT7B (Protein Wnt-7b): listed by CellPhoneDB v5; Signaling by WNT; ligand-receptor; PMID 24532711
WNT8A (Protein Wnt-8a): listed by CellPhoneDB v5; Signaling by WNT; ligand-receptor; PMID 24532711
WNT8B (Protein Wnt-8b): listed by CellPhoneDB v5; Signaling by WNT; ligand-receptor; PMID 24532711
WNT9A (Protein Wnt-9a): listed by CellPhoneDB v5; Signaling by WNT; ligand-receptor; PMID 24532711
WNT9B (Protein Wnt-9b): listed by CellPhoneDB v5; Signaling by WNT; ligand-receptor; PMID 24532711